Pathway figure: Schematic diagram of the regulation of mitochondrial apoptosis, Wnt/Beta-catenin, JAK-STAT, and PI3K/AKT signaling pathways via different miRNAs in various human cancers
Paper: The Role of Non-Coding RNAs in Controlling Cell Cycle Related Proteins in Cancer Cells. Soudeh Ghafouri-Fard, et al. Front Oncol. 2020;10:608975. PMC7734207, F2
Automatic matches of the figure's words to Homo sapiens gene names (unchecked): IFNGR1, IFNGR2, FZD4, FRAT1, JAK2, MIR214, APC, CTNNB1, TSC1, TSC2, APAF1, SOCS3, RHEB, FOXM1, BAD, BAX, CCND1, STAT3, TCF4, STAT1
Automatic matches of the figure's words to Mus musculus gene names (unchecked): Fasl, Ifngr1, Ifngr2, Fzd4, Frat1, Jak2, Mir214, Apc, Ctnnb1, Tsc1, Tsc2, Apaf1, ti, Socs3, Rheb, Foxm1, Bad, Bax, Ccnd1, Myc, Stat3, Tcf4, Axin2, tm, Stat1

Caption: A schematic diagram of the regulation of mitochondrial apoptosis, Wnt/β-catenin, JAK-STAT, and PI3K/AKT signaling pathways via different miRNAs in various human cancers. Ectopic expression of some miRNAs including miR-345-5p, miR-561, miR-302b, miR-362-3p, and miR-34a could impede the mitochondrial apoptotic pathway via targeting caspase 3 and 9, Bcl-2, Bax, and Bim which can play an effective role in cell death suppression in variety of tumor cells (, ). Besides, miR-214, miR-320, miR-188, miR-374a, and miR-574-5p could activate the Wnt/β-catenin pathway in tumor cells through modulating GSK-3β, FOXM1, CCND1, and C-myc, and thereby promoting cell differentiation and proliferation as well as enhancing EMT and cell migration and invasion in different human cancers (, ). Additionally, miR-340, and miR-574-5p could regulate the JAK-STAT signaling pathway via targeting STAT3, SOCS3, and Survivin which have a significant role in regulating tumor cell growth and metastasis in various tumor cells (, ). In addition, aberrant expression of miR-214, miR-106b-5p, and miR-561 could negatively modulate PTEN and PIP3 in PI3K/AKT signaling pathway in different human cancers such as ovarian cancer, melanoma, and NSCLC cells (, , ).
